Category: class a rhodopsin sensory
Organism: Homo sapiens
Source: GPCRdb, functional category of intercellular communication
Parent category: receptor

Members (8):
OPN1LW, OPN1MW, OPN1SW, OPN3, OPN4, OPN5, RHO, RRH